Organism: Iguana iguana (Common iguana)

Sub-pathway: isocitrate from oxaloacetate
Step 1 of 2: Citrate synthase, mitochondrial, gene CS, UniProt Q0GNE0, EC 2.3.3.1
  oxaloacetate + acetyl-CoA + H2O = citrate + CoA + H(+) [RHEA:16845]
  Location: Mitochondrion matrix
  Function: Key enzyme of the Krebs tricarboxylic acid cycle which catalyzes the synthesis of citrate from acetyl coenzyme A and oxaloacetate.

Pathway: tricarboxylic acid cycle (carbohydrate metabolism) in Iguana iguana (Common iguana).
